Protein arginine N-methyltransferase 7 (gene PRMT7, UniProt Q9NVM4, HMDBP11617, locus 16q22.1); also called Histone-arginine N-methyltransferase PRMT7, [Myelin basic protein]-arginine N-methyltransferase PRMT7

Organism: Homo sapiens
EC: 2.1.1.321
Specific function: Arginine methyltransferase that can both catalyze the formation of omega-N monomethylarginine (MMA) and symmetrical dimethylarginine (sDMA), with a preference for the formation of MMA. Specifically mediates the symmetrical dimethylation of arginine residues in the small nuclear ribonucleoproteins Sm D1 (SNRPD1) and Sm D3 (SNRPD3); such methylation being required for the assembly and biogenesis of snRNP core particles. Specifically mediates the symmetric dimethylation of histone H4 'Arg-3' to form H4R3me2s. Plays a role in gene imprinting by being recruited by CTCFL at the H19 imprinted control region (ICR) and methylating histone H4 to form H4R3me2s, possibly leading to recruit DNA methyltransferases at these sites. May also play a role in embryonic stem cell (ESC) pluripotency. Also able to mediate the arginine methylation of histone H2A and myelin basic protein (MBP) in vitro; the relevance of such results is however unclear in vivo.

Reactions:
S-Adenosylmethionine + arginine-[histone] = S-Adenosylhomocysteine + N(omega)-methyl-arginine-[histone] (experimental data)
S-Adenosylmethionine + [myelin basic protein]-arginine = S-Adenosylhomocysteine + [myelin basic protein]-N(omega)-methyl-arginine (experimental data)

Associated metabolites:
S-Adenosylmethionine; S-Adenosylhomocysteine; Dimethylarginine

Gene Ontology:
Biological process: spliceosomal snRNP assembly; regulation of protein binding; regulation of gene expression by genetic imprinting; DNA methylation involved in gamete generation; transcription, DNA-dependent; cell differentiation; regulation of transcription, DNA-dependent
Cellular component: cytosol; nucleus
Molecular function: histone methyltransferase activity (H4-R3 specific); protein-arginine omega-N symmetric methyltransferase activity; [myelin basic protein]-arginine N-methyltransferase activity; ribonucleoprotein complex binding; protein-arginine omega-N monomethyltransferase activity; histone binding